Caption: Bio-chemical pathway of UBE2D4 and its role in cancer progression. Ubiquitin proteasomal degradation process involves binding of ubiquitin with ubiquitin-activating enzyme (E1) in the presence of ATP to form a thio-ester bond. Activated ubiquitin is transferred to UBE2D4 enzyme maintaining thio-ester bond with the elimination of E1 enzyme. This reaction is followed by covalent attachment of UBE2D4 with an ubiquitin CHIP- ligase (E3) which results in polyubiquitination reaction and leads to cell cycle progression
Paper: Targeting the ubiquitin-conjugating enzyme E2D4 for cancer drug discovery–a structure-based approach. Vishwanath Ramatenki, et al. J Chem Biol. 2017 Apr;10(2):51-67. PMC5374094, F1
Pathway figure: Bio-chemical pathway of UBE2D4 and its role in cancer progression
